Organism: Chromohalobacter israelensis (strain ATCC BAA-138 / DSM 3043 / CIP 106854 / NCIMB 13768 / 1H11) (Chromohalobacter salexigens)

Member: 3-ketoacyl-CoA thiolase, gene fadA (Csal_2392), UniProt Q1QUW9, EC 2.3.1.16
  an acyl-CoA + acetyl-CoA = a 3-oxoacyl-CoA + CoA [RHEA:21564]
  Location: Cytoplasm
  Evidence for the pathway: by sequence model

Pathway: fatty acid beta-oxidation (lipid metabolism) in Chromohalobacter israelensis (strain ATCC BAA-138 / DSM 3043 / CIP 106854 / NCIMB 13768 / 1H11) (Chromohalobacter salexigens).
